gerPA to gerPF operon
Bacillus subtilis 168, SubtiWiki

Genes in order:
1. gerPA (BSU_10720): unknown
2. gerPB (BSU_10710): unknown
3. gerPC (BSU_10700): unknown
4. gerPD (BSU_10690): unknown
5. gerPE (BSU_10680): unknown
6. gerPF (BSU_10670): unknown

Repressed by: gerE
Sigma factor: sigK
